Automatic matches of the figure's words to Homo sapiens gene names (unchecked): RAD21, BUB1, BUB3, PCNA, CDK7, MYT1, SKP2, E2F1

Caption: KEGG Cell-cycle pathway. (Zone 1: red, zone 2: orange, zone 3: yellow).
Paper: Modelling human protein interaction networks as metric spaces has potential in disease research and drug target discovery. Emad Fadhal, et al. BMC Syst Biol. 2014;8:68-68. PMC4088370, F3
Pathway figure: KEGG Cell-cycle pathway
